Ppp2r4: innate immunity interactions
Curated in InnateDB. Organism: Mus musculus.

- Ppp2r4 physically associates with Ppp2ca (physical association). anti bait coimmunoprecipitation, brain, PMID 23063725